Glycan: (Gal)2 (GalNAc)2 (Glc)1 (GlcNAc)1 (Neu5Ac)1 (Cer)1
KEGG glycan G04698

Properties
* Mass: 1387.3 (Cer)
* Composition: (Gal)2 (GalNAc)2 (Glc)1 (GlcNAc)1 (Neu5Ac)1 (Cer)1

Cross-references
* CCSD
* GlyTouCan: G46873LN
* JCGGDB: JCGG-STR000602
